Equation: (cis-prenyl)(n)-diphosphate + isopentenyl diphosphate = (cis-prenyl)(n+1)-diphosphate + diphosphate
Left side:
- (cis-prenyl)(n)-diphosphate: POLYMER:10564; formula HO7P2(C5H8)n, charge (-3)(0)n; polymer of CHEBI:83374
- isopentenyl diphosphate [isopentenyl diphosphate(3−)]: CHEBI:128769; formula C5H9O7P2, charge -3; SMILES C=C(C)CCOP(=O)([O-])OP(=O)([O-])[O-]
Right side:
- (cis-prenyl)(n+1)-diphosphate: POLYMER:14484; formula HO7P2(C5H8)n+1, charge (-3)(0)n+1; polymer of CHEBI:83374
- diphosphate [diphosphate(3−)]: CHEBI:33019; formula HO7P2, charge -3; SMILES O=P([O-])([O-])OP(=O)([O-])O
Status: approved, chemically balanced.

Enzymes curated in Swiss-Prot (1 proteins, 1 organisms):
- Hevea brasiliensis (Para rubber tree) (Siphonia brasiliensis): HRT2 (Q8W3U4; experimental; PMID:14622254)

Literature: PMID:16742418, PMID:14622254

Enzyme classification: EC 2.5.1.20, rubber cis-polyprenylcistransferase
Gene Ontology function: GO:0050267 rubber cis-polyprenylcistransferase activity
Cross-references: MetaCyc 2.5.1.20-RXN; KEGG R08400
Rhea entry RHEA:18801.
